# Sagittal Sinus Thrombosis
Organism: Homo sapiens
Source: DisGeNet, disease

Members (3):
1. F5, PLAU, PROS1